Drug group: Pilavapadin
KEGG drug group DG03336

## Members
- D13080  Pilavapadin (USAN/INN)
- D13081  Pilavapadin phosphate (USAN)
